Regulator: CASK (calcium/calmodulin dependent serine protein kinase)
Species: Homo sapiens
Database: CollecTRI2
Regulator class: candidate transcription cofactor
Content: signed links from curated resources and from text mining of abstracts (ExTRI2); counts in brackets are statements of an increase or a decrease

Activated targets (8):
- CD200 (CD200 molecule): ExTRI2; PMID 15584924
- CDKN1A (cyclin dependent kinase inhibitor 1A): ExTRI2 (3 up, 0 down); PMID 19125693
- GRIN2B (glutamate ionotropic receptor NMDA type subunit 2B): ExTRI2 (5 up, 0 down); PMID 15584924, 15066269, 26578866, 19275891, 20067577, 30610199, 16842202, 21576927
- IL7R (interleukin 7 receptor): ExTRI2; PMID 15584924
- LIN7A (lin-7 cell polarity scaffold A): ExTRI2; PMID 17287346
- MCU (mitochondrial calcium uniporter): ExTRI2 (2 up, 0 down); PMID 36754160
- PANX1 (pannexin 1): ExTRI2; PMID 27217099
- RELN (reelin): ExTRI2; PMID 11880184, 19165920, 15066269, 16842202

Repressed targets (5):
- CACNA1C (calcium voltage-gated channel subunit alpha1 C): ExTRI2; PMID 27720444
- INA (internexin neuronal intermediate filament protein alpha): ExTRI2 (0 up, 2 down); PMID 31904424
- MYC (MYC proto-oncogene, bHLH transcription factor): ExTRI2; PMID 18664494
- NLGN1 (neuroligin 1): ExTRI2; PMID 17287346
- SCN5A (sodium voltage-gated channel alpha subunit 5): ExTRI2 (0 up, 5 down); PMID 27364017, 31904424

Targets with no sign in the literature, given a positive sign by the database's default rules (8):
- CACNA1B (calcium voltage-gated channel subunit alpha1 B): ExTRI2; PMID 27720444
- PPFIA2 (PPFI scaffold protein A2): ExTRI2; PMID 36137748
- CA2 (carbonic anhydrase 2): ExTRI2; PMID 24244642
- KCNJ4 (potassium inwardly rectifying channel subfamily J member 4): ExTRI2; PMID 11742811
- GRIA1 (glutamate ionotropic receptor AMPA type subunit 1): ExTRI2; PMID 30779956
- CAMK2G (calcium/calmodulin dependent protein kinase II gamma): ExTRI2; PMID 24062638, 25009461
- ID1 (inhibitor of DNA binding 1): ExTRI2; PMID 11110977
- NDN (necdin, MAGE family member): ExTRI2; PMID 37271769
